MNXR101801: N-acetylgalactosamine 4-beta-galactosyltransferase, Golgi apparatus

Reaction: UDP + F1alpha = UDP-alpha-D-galactose + core 6
Not balanced or not checked.
Compounds:
- UDP (MNXM1102128; chebi:58223), C9H11N2O12P2, charge -3, SMILES O=C1C=CN([C@@H]2O[C@H](COP(=O)([O-])OP(=O)([O-])[O-])[C@@H](O)[C@H]2O)C(=O)N1
- F1alpha (MNXM8598; biggM:f1a)
- UDP-alpha-D-galactose (MNXM1104754; chebi:66914), C15H22N2O17P2, charge -2, SMILES O=C1C=CN([C@@H]2O[C@H](COP(=O)([O-])OP(=O)([O-])O[C@H]3O[C@H](CO)[C@H](O)[C@H](O)[C@H]3O)[C@@H](O)[C@H]2O)C(=O)N1
- core 6 (MNXM7200; metacycM:Core6), C19H30N3O12*3, charge 0, SMILES [*]N[C@H](C([*])=O)C([*])O[C@H]1O[C@H](CO[C@@H]2O[C@H](CO)[C@@H](O)[C@H](O)[C@H]2NC(C)=O)[C@H](O)[C@H](O)[C@H]1NC(C)=O

The same reaction in each source database:
- BiGG N4Tg (N-acetylgalactosamine 4-beta-galactosyltransferase, Golgi apparatus): H+ + F1alpha + UDP C9H11N2O12P2 = UDPgalactose + Core6 g
